Organism: Homo sapiens

Regulation collected from pathway and interaction resources:
E2F4 (Transcription factor E2F4) regulates transcription of [this gene product] [HTRIdb; PMID 17531812]
Binding partners, no direction known: KRT40 [HuRI, IntAct; PMID 25416956, 32296183]; MAP3K20 [HuRI, IntAct; PMID 25416956, 31515488, 32296183]; PTPN12 [HPRD, SPIKE; PMID 15231748]; TRIM41 [HuRI, IntAct; PMID 25416956, 32296183]

Intercellular roles and location: intracellular

Target: ZFP2
Identifier: Q6ZN57
Protein name: Zinc finger protein ZFP2